Reaction: NADH (MNXM10) + O2 (MNXM735438) + 4alpha-hydroxymethylzymosterol (MNXM741158) = 4alpha-formylzymosterol (MNXM739479) + NAD(+) (MNXM8)
Not balanced or not checked.
Compounds:
- NADH (MNXM10; chebi:57945), C21H27N7O14P2, charge -2, SMILES NC(=O)C1=CN([C@@H]2O[C@H](COP(=O)([O-])OP(=O)([O-])OC[C@H]3O[C@@H](N4C=NC5=C4N=CN=C5N)[C@H](O)[C@@H]3O)[C@@H](O)[C@H]2O)C=CC1
- O2 (MNXM735438; chebi:15379), O2, charge 0, SMILES O=O
- 4alpha-hydroxymethylzymosterol (MNXM741158; chebi:146130), C28H46O2, charge 0, SMILES CC(C)=CCC[C@@H](C)[C@H]1CC[C@H]2C3=C(CC[C@]12C)[C@@]1(C)CC[C@H](O)[C@@H](CO)[C@@H]1CC3
- 4alpha-formylzymosterol (MNXM739479; chebi:146131), C28H44O2, charge 0, SMILES CC(C)=CCC[C@@H](C)[C@H]1CC[C@H]2C3=C(CC[C@]12C)[C@@]1(C)CC[C@H](O)[C@@H](C=O)[C@@H]1CC3
- NAD(+) (MNXM8; chebi:57540), C21H26N7O14P2, charge -1, SMILES NC(=O)C1=CC=C[N+]([C@@H]2O[C@H](COP(=O)([O-])OP(=O)([O-])OC[C@H]3O[C@@H](N4C=NC5=C4N=CN=C5N)[C@H](O)[C@@H]3O)[C@@H](O)[C@H]2O)=C1

The same reaction in each source database:
- ModelSEED: NADH + O2 + 4alpha-hydroxymethyl-5alpha-cholesta-8,24-dien-3beta-ol = NAD + 4alpha-formyl-5alpha-cholesta-8,24-dien-3beta-ol

Names: RXN66-316-(NAD); reac_1247

Source identifiers: ModelSEED rxn31042
MetaNetX MNXR179604
